# Deacylation: reactions of human microbiome metabolites

Source: MiMeDB, the Microbial Metabolites Database

## Reactions (main precursor => main product)
CL(14:1(9Z)/14:1(9Z)/16:0/16:1(9Z)) => 2-MLCL(14:1(9Z)/0:0/16:0/16:1(9Z)); enzyme: Cardiolipin-specific deacylase 1, mitochondrial; found in 2 microbes, among them Saccharomyces cerevisiae, Schizosaccharomyces pombe; source RHEA
CL(14:1(9Z)/14:1(9Z)/16:0/18:0) => 2-MLCL(14:1(9Z)/0:0/16:0/18:0); enzyme: Cardiolipin-specific deacylase 1, mitochondrial; found in 2 microbes, among them Saccharomyces cerevisiae, Schizosaccharomyces pombe; source RHEA
CL(14:1(9Z)/14:1(9Z)/16:0/18:1(11Z)) => 2-MLCL(14:1(9Z)/0:0/16:0/18:1(11Z)); enzyme: Cardiolipin-specific deacylase 1, mitochondrial; found in 2 microbes, among them Saccharomyces cerevisiae, Schizosaccharomyces pombe; source RHEA
CL(14:1(9Z)/14:1(9Z)/16:0/18:1(9Z)) => 2-MLCL(14:1(9Z)/0:0/16:0/18:1(9Z)); enzyme: Cardiolipin-specific deacylase 1, mitochondrial; found in 2 microbes, among them Saccharomyces cerevisiae, Schizosaccharomyces pombe; source RHEA
CL(14:1(9Z)/14:1(9Z)/16:0/20:0) => 2-MLCL(14:1(9Z)/0:0/16:0/20:0); enzyme: Cardiolipin-specific deacylase 1, mitochondrial; found in 2 microbes, among them Saccharomyces cerevisiae, Schizosaccharomyces pombe; source RHEA
CL(14:1(9Z)/14:1(9Z)/16:0/20:1(11Z)) => 2-MLCL(14:1(9Z)/0:0/16:0/20:1(11Z)); enzyme: Cardiolipin-specific deacylase 1, mitochondrial; found in 2 microbes, among them Saccharomyces cerevisiae, Schizosaccharomyces pombe; source RHEA
CL(14:1(9Z)/14:1(9Z)/16:0/20:1(13Z)) => 2-MLCL(14:1(9Z)/0:0/16:0/20:1(13Z)); enzyme: Cardiolipin-specific deacylase 1, mitochondrial; found in 2 microbes, among them Saccharomyces cerevisiae, Schizosaccharomyces pombe; source RHEA
CL(14:1(9Z)/14:1(9Z)/16:0/22:0) => 2-MLCL(14:1(9Z)/0:0/16:0/22:0); enzyme: Cardiolipin-specific deacylase 1, mitochondrial; found in 2 microbes, among them Saccharomyces cerevisiae, Schizosaccharomyces pombe; source RHEA
CL(14:1(9Z)/14:1(9Z)/16:0/22:1(11Z)) => 2-MLCL(14:1(9Z)/0:0/16:0/22:1(11Z)); enzyme: Cardiolipin-specific deacylase 1, mitochondrial; found in 2 microbes, among them Saccharomyces cerevisiae, Schizosaccharomyces pombe; source RHEA
CL(14:1(9Z)/14:1(9Z)/16:0/22:1(9Z)) => 2-MLCL(14:1(9Z)/0:0/16:0/22:1(9Z)); enzyme: Cardiolipin-specific deacylase 1, mitochondrial; found in 2 microbes, among them Saccharomyces cerevisiae, Schizosaccharomyces pombe; source RHEA
CL(14:1(9Z)/14:1(9Z)/16:0/24:0) => 2-MLCL(14:1(9Z)/0:0/16:0/24:0); enzyme: Cardiolipin-specific deacylase 1, mitochondrial; found in 2 microbes, among them Saccharomyces cerevisiae, Schizosaccharomyces pombe; source RHEA
CL(14:1(9Z)/14:1(9Z)/16:0/24:1(11Z)) => 2-MLCL(14:1(9Z)/0:0/16:0/24:1(11Z)); enzyme: Cardiolipin-specific deacylase 1, mitochondrial; found in 2 microbes, among them Saccharomyces cerevisiae, Schizosaccharomyces pombe; source RHEA
CL(14:1(9Z)/14:1(9Z)/16:0/24:1(9Z)) => 2-MLCL(14:1(9Z)/0:0/16:0/24:1(9Z)); enzyme: Cardiolipin-specific deacylase 1, mitochondrial; found in 2 microbes, among them Saccharomyces cerevisiae, Schizosaccharomyces pombe; source RHEA
CL(14:1(9Z)/14:1(9Z)/16:0/26:0) => 2-MLCL(14:1(9Z)/0:0/16:0/26:0); enzyme: Cardiolipin-specific deacylase 1, mitochondrial; found in 2 microbes, among them Saccharomyces cerevisiae, Schizosaccharomyces pombe; source RHEA
CL(14:1(9Z)/14:1(9Z)/16:0/26:1(11Z)) => 2-MLCL(14:1(9Z)/0:0/16:0/26:1(11Z)); enzyme: Cardiolipin-specific deacylase 1, mitochondrial; found in 2 microbes, among them Saccharomyces cerevisiae, Schizosaccharomyces pombe; source RHEA
CL(14:1(9Z)/14:1(9Z)/16:0/28:0) => 2-MLCL(14:1(9Z)/0:0/16:0/28:0); enzyme: Cardiolipin-specific deacylase 1, mitochondrial; found in 2 microbes, among them Saccharomyces cerevisiae, Schizosaccharomyces pombe; source RHEA
CL(14:1(9Z)/14:1(9Z)/16:0/28:1(11Z)) => 2-MLCL(14:1(9Z)/0:0/16:0/28:1(11Z)); enzyme: Cardiolipin-specific deacylase 1, mitochondrial; found in 2 microbes, among them Saccharomyces cerevisiae, Schizosaccharomyces pombe; source RHEA
CL(14:1(9Z)/14:1(9Z)/16:1(11Z)/18:0) => 2-MLCL(14:1(9Z)/0:0/16:1(11Z)/18:0); enzyme: Cardiolipin-specific deacylase 1, mitochondrial; found in 2 microbes, among them Saccharomyces cerevisiae, Schizosaccharomyces pombe; source RHEA
CL(14:1(9Z)/14:1(9Z)/16:1(11Z)/18:1(11Z)) => 2-MLCL(14:1(9Z)/0:0/16:1(11Z)/18:1(11Z)); enzyme: Cardiolipin-specific deacylase 1, mitochondrial; found in 2 microbes, among them Saccharomyces cerevisiae, Schizosaccharomyces pombe; source RHEA
CL(14:1(9Z)/14:1(9Z)/16:1(11Z)/18:1(9Z)) => 2-MLCL(14:1(9Z)/0:0/16:1(11Z)/18:1(9Z)); enzyme: Cardiolipin-specific deacylase 1, mitochondrial; found in 2 microbes, among them Saccharomyces cerevisiae, Schizosaccharomyces pombe; source RHEA
CL(14:1(9Z)/14:1(9Z)/16:1(11Z)/20:0) => 2-MLCL(14:1(9Z)/0:0/16:1(11Z)/20:0); enzyme: Cardiolipin-specific deacylase 1, mitochondrial; found in 2 microbes, among them Saccharomyces cerevisiae, Schizosaccharomyces pombe; source RHEA
CL(14:1(9Z)/14:1(9Z)/16:1(11Z)/20:1(11Z)) => 2-MLCL(14:1(9Z)/0:0/16:1(11Z)/20:1(11Z)); enzyme: Cardiolipin-specific deacylase 1, mitochondrial; found in 2 microbes, among them Saccharomyces cerevisiae, Schizosaccharomyces pombe; source RHEA
CL(14:1(9Z)/14:1(9Z)/16:1(11Z)/20:1(13Z)) => 2-MLCL(14:1(9Z)/0:0/16:1(11Z)/20:1(13Z)); enzyme: Cardiolipin-specific deacylase 1, mitochondrial; found in 2 microbes, among them Saccharomyces cerevisiae, Schizosaccharomyces pombe; source RHEA
CL(14:1(9Z)/14:1(9Z)/16:1(11Z)/22:0) => 2-MLCL(14:1(9Z)/0:0/16:1(11Z)/22:0); enzyme: Cardiolipin-specific deacylase 1, mitochondrial; found in 2 microbes, among them Saccharomyces cerevisiae, Schizosaccharomyces pombe; source RHEA
CL(14:1(9Z)/14:1(9Z)/16:1(11Z)/22:1(11Z)) => 2-MLCL(14:1(9Z)/0:0/16:1(11Z)/22:1(11Z)); enzyme: Cardiolipin-specific deacylase 1, mitochondrial; found in 2 microbes, among them Saccharomyces cerevisiae, Schizosaccharomyces pombe; source RHEA
CL(14:1(9Z)/14:1(9Z)/16:1(11Z)/22:1(9Z)) => 2-MLCL(14:1(9Z)/0:0/16:1(11Z)/22:1(9Z)); enzyme: Cardiolipin-specific deacylase 1, mitochondrial; found in 2 microbes, among them Saccharomyces cerevisiae, Schizosaccharomyces pombe; source RHEA
CL(14:1(9Z)/14:1(9Z)/16:1(11Z)/24:0) => 2-MLCL(14:1(9Z)/0:0/16:1(11Z)/24:0); enzyme: Cardiolipin-specific deacylase 1, mitochondrial; found in 2 microbes, among them Saccharomyces cerevisiae, Schizosaccharomyces pombe; source RHEA
CL(14:1(9Z)/14:1(9Z)/16:1(11Z)/24:1(11Z)) => 2-MLCL(14:1(9Z)/0:0/16:1(11Z)/24:1(11Z)); enzyme: Cardiolipin-specific deacylase 1, mitochondrial; found in 2 microbes, among them Saccharomyces cerevisiae, Schizosaccharomyces pombe; source RHEA
CL(14:1(9Z)/14:1(9Z)/16:1(11Z)/24:1(9Z)) => 2-MLCL(14:1(9Z)/0:0/16:1(11Z)/24:1(9Z)); enzyme: Cardiolipin-specific deacylase 1, mitochondrial; found in 2 microbes, among them Saccharomyces cerevisiae, Schizosaccharomyces pombe; source RHEA
CL(14:1(9Z)/14:1(9Z)/16:1(11Z)/26:0) => 2-MLCL(14:1(9Z)/0:0/16:1(11Z)/26:0); enzyme: Cardiolipin-specific deacylase 1, mitochondrial; found in 2 microbes, among them Saccharomyces cerevisiae, Schizosaccharomyces pombe; source RHEA
CL(14:1(9Z)/14:1(9Z)/16:1(11Z)/26:1(11Z)) => 2-MLCL(14:1(9Z)/0:0/16:1(11Z)/26:1(11Z)); enzyme: Cardiolipin-specific deacylase 1, mitochondrial; found in 2 microbes, among them Saccharomyces cerevisiae, Schizosaccharomyces pombe; source RHEA
CL(14:1(9Z)/14:1(9Z)/16:1(11Z)/28:0) => 2-MLCL(14:1(9Z)/0:0/16:1(11Z)/28:0); enzyme: Cardiolipin-specific deacylase 1, mitochondrial; found in 2 microbes, among them Saccharomyces cerevisiae, Schizosaccharomyces pombe; source RHEA
CL(14:1(9Z)/14:1(9Z)/16:1(11Z)/28:1(11Z)) => 2-MLCL(14:1(9Z)/0:0/16:1(11Z)/28:1(11Z)); enzyme: Cardiolipin-specific deacylase 1, mitochondrial; found in 2 microbes, among them Saccharomyces cerevisiae, Schizosaccharomyces pombe; source RHEA
CL(14:1(9Z)/14:1(9Z)/16:1(9Z)/18:0) => 2-MLCL(14:1(9Z)/0:0/16:1(9Z)/18:0); enzyme: Cardiolipin-specific deacylase 1, mitochondrial; found in 2 microbes, among them Saccharomyces cerevisiae, Schizosaccharomyces pombe; source RHEA
CL(14:1(9Z)/14:1(9Z)/16:1(9Z)/18:1(11Z)) => 2-MLCL(14:1(9Z)/0:0/16:1(9Z)/18:1(11Z)); enzyme: Cardiolipin-specific deacylase 1, mitochondrial; found in 2 microbes, among them Saccharomyces cerevisiae, Schizosaccharomyces pombe; source RHEA
CL(14:1(9Z)/14:1(9Z)/16:1(9Z)/18:1(9Z)) => 2-MLCL(14:1(9Z)/0:0/16:1(9Z)/18:1(9Z)); enzyme: Cardiolipin-specific deacylase 1, mitochondrial; found in 2 microbes, among them Saccharomyces cerevisiae, Schizosaccharomyces pombe; source RHEA
CL(14:1(9Z)/14:1(9Z)/16:1(9Z)/20:0) => 2-MLCL(14:1(9Z)/0:0/16:1(9Z)/20:0); enzyme: Cardiolipin-specific deacylase 1, mitochondrial; found in 2 microbes, among them Saccharomyces cerevisiae, Schizosaccharomyces pombe; source RHEA
CL(14:1(9Z)/14:1(9Z)/16:1(9Z)/20:1(11Z)) => 2-MLCL(14:1(9Z)/0:0/16:1(9Z)/20:1(11Z)); enzyme: Cardiolipin-specific deacylase 1, mitochondrial; found in 2 microbes, among them Saccharomyces cerevisiae, Schizosaccharomyces pombe; source RHEA
CL(14:1(9Z)/14:1(9Z)/16:1(9Z)/20:1(13Z)) => 2-MLCL(14:1(9Z)/0:0/16:1(9Z)/20:1(13Z)); enzyme: Cardiolipin-specific deacylase 1, mitochondrial; found in 2 microbes, among them Saccharomyces cerevisiae, Schizosaccharomyces pombe; source RHEA
CL(14:1(9Z)/14:1(9Z)/16:1(9Z)/22:0) => 2-MLCL(14:1(9Z)/0:0/16:1(9Z)/22:0); enzyme: Cardiolipin-specific deacylase 1, mitochondrial; found in 2 microbes, among them Saccharomyces cerevisiae, Schizosaccharomyces pombe; source RHEA
CL(14:1(9Z)/14:1(9Z)/16:1(9Z)/22:1(11Z)) => 2-MLCL(14:1(9Z)/0:0/16:1(9Z)/22:1(11Z)); enzyme: Cardiolipin-specific deacylase 1, mitochondrial; found in 2 microbes, among them Saccharomyces cerevisiae, Schizosaccharomyces pombe; source RHEA
CL(14:1(9Z)/14:1(9Z)/16:1(9Z)/22:1(9Z)) => 2-MLCL(14:1(9Z)/0:0/16:1(9Z)/22:1(9Z)); enzyme: Cardiolipin-specific deacylase 1, mitochondrial; found in 2 microbes, among them Saccharomyces cerevisiae, Schizosaccharomyces pombe; source RHEA
CL(14:1(9Z)/14:1(9Z)/16:1(9Z)/24:0) => 2-MLCL(14:1(9Z)/0:0/16:1(9Z)/24:0); enzyme: Cardiolipin-specific deacylase 1, mitochondrial; found in 2 microbes, among them Saccharomyces cerevisiae, Schizosaccharomyces pombe; source RHEA
CL(14:1(9Z)/14:1(9Z)/16:1(9Z)/24:1(11Z)) => 2-MLCL(14:1(9Z)/0:0/16:1(9Z)/24:1(11Z)); enzyme: Cardiolipin-specific deacylase 1, mitochondrial; found in 2 microbes, among them Saccharomyces cerevisiae, Schizosaccharomyces pombe; source RHEA
CL(14:1(9Z)/14:1(9Z)/16:1(9Z)/24:1(9Z)) => 2-MLCL(14:1(9Z)/0:0/16:1(9Z)/24:1(9Z)); enzyme: Cardiolipin-specific deacylase 1, mitochondrial; found in 2 microbes, among them Saccharomyces cerevisiae, Schizosaccharomyces pombe; source RHEA
CL(14:1(9Z)/14:1(9Z)/16:1(9Z)/26:0) => 2-MLCL(14:1(9Z)/0:0/16:1(9Z)/26:0); enzyme: Cardiolipin-specific deacylase 1, mitochondrial; found in 2 microbes, among them Saccharomyces cerevisiae, Schizosaccharomyces pombe; source RHEA
CL(14:1(9Z)/14:1(9Z)/16:1(9Z)/26:1(11Z)) => 2-MLCL(14:1(9Z)/0:0/16:1(9Z)/26:1(11Z)); enzyme: Cardiolipin-specific deacylase 1, mitochondrial; found in 2 microbes, among them Saccharomyces cerevisiae, Schizosaccharomyces pombe; source RHEA
CL(14:1(9Z)/14:1(9Z)/16:1(9Z)/28:0) => 2-MLCL(14:1(9Z)/0:0/16:1(9Z)/28:0); enzyme: Cardiolipin-specific deacylase 1, mitochondrial; found in 2 microbes, among them Saccharomyces cerevisiae, Schizosaccharomyces pombe; source RHEA
CL(14:1(9Z)/14:1(9Z)/16:1(9Z)/28:1(11Z)) => 2-MLCL(14:1(9Z)/0:0/16:1(9Z)/28:1(11Z)); enzyme: Cardiolipin-specific deacylase 1, mitochondrial; found in 2 microbes, among them Saccharomyces cerevisiae, Schizosaccharomyces pombe; source RHEA
CL(14:1(9Z)/14:1(9Z)/18:0/18:1(11Z)) => 2-MLCL(14:1(9Z)/0:0/18:0/18:1(11Z)); enzyme: Cardiolipin-specific deacylase 1, mitochondrial; found in 2 microbes, among them Saccharomyces cerevisiae, Schizosaccharomyces pombe; source RHEA
CL(14:1(9Z)/14:1(9Z)/18:0/18:1(9Z)) => 2-MLCL(14:1(9Z)/0:0/18:0/18:1(9Z)); enzyme: Cardiolipin-specific deacylase 1, mitochondrial; found in 2 microbes, among them Saccharomyces cerevisiae, Schizosaccharomyces pombe; source RHEA
CL(14:1(9Z)/14:1(9Z)/18:0/20:0) => 2-MLCL(14:1(9Z)/0:0/18:0/20:0); enzyme: Cardiolipin-specific deacylase 1, mitochondrial; found in 2 microbes, among them Saccharomyces cerevisiae, Schizosaccharomyces pombe; source RHEA
CL(14:1(9Z)/14:1(9Z)/18:0/20:1(11Z)) => 2-MLCL(14:1(9Z)/0:0/18:0/20:1(11Z)); enzyme: Cardiolipin-specific deacylase 1, mitochondrial; found in 2 microbes, among them Saccharomyces cerevisiae, Schizosaccharomyces pombe; source RHEA
CL(14:1(9Z)/14:1(9Z)/18:0/20:1(13Z)) => 2-MLCL(14:1(9Z)/0:0/18:0/20:1(13Z)); enzyme: Cardiolipin-specific deacylase 1, mitochondrial; found in 2 microbes, among them Saccharomyces cerevisiae, Schizosaccharomyces pombe; source RHEA
CL(14:1(9Z)/14:1(9Z)/18:0/22:0) => 2-MLCL(14:1(9Z)/0:0/18:0/22:0); enzyme: Cardiolipin-specific deacylase 1, mitochondrial; found in 2 microbes, among them Saccharomyces cerevisiae, Schizosaccharomyces pombe; source RHEA
CL(14:1(9Z)/14:1(9Z)/18:0/22:1(11Z)) => 2-MLCL(14:1(9Z)/0:0/18:0/22:1(11Z)); enzyme: Cardiolipin-specific deacylase 1, mitochondrial; found in 2 microbes, among them Saccharomyces cerevisiae, Schizosaccharomyces pombe; source RHEA
CL(14:1(9Z)/14:1(9Z)/18:0/22:1(9Z)) => 2-MLCL(14:1(9Z)/0:0/18:0/22:1(9Z)); enzyme: Cardiolipin-specific deacylase 1, mitochondrial; found in 2 microbes, among them Saccharomyces cerevisiae, Schizosaccharomyces pombe; source RHEA
CL(14:1(9Z)/14:1(9Z)/18:0/24:0) => 2-MLCL(14:1(9Z)/0:0/18:0/24:0); enzyme: Cardiolipin-specific deacylase 1, mitochondrial; found in 2 microbes, among them Saccharomyces cerevisiae, Schizosaccharomyces pombe; source RHEA
CL(14:1(9Z)/14:1(9Z)/18:0/24:1(11Z)) => 2-MLCL(14:1(9Z)/0:0/18:0/24:1(11Z)); enzyme: Cardiolipin-specific deacylase 1, mitochondrial; found in 2 microbes, among them Saccharomyces cerevisiae, Schizosaccharomyces pombe; source RHEA
CL(14:1(9Z)/14:1(9Z)/18:0/24:1(9Z)) => 2-MLCL(14:1(9Z)/0:0/18:0/24:1(9Z)); enzyme: Cardiolipin-specific deacylase 1, mitochondrial; found in 2 microbes, among them Saccharomyces cerevisiae, Schizosaccharomyces pombe; source RHEA
CL(14:1(9Z)/14:1(9Z)/18:0/26:0) => 2-MLCL(14:1(9Z)/0:0/18:0/26:0); enzyme: Cardiolipin-specific deacylase 1, mitochondrial; found in 2 microbes, among them Saccharomyces cerevisiae, Schizosaccharomyces pombe; source RHEA
CL(14:1(9Z)/14:1(9Z)/18:0/26:1(11Z)) => 2-MLCL(14:1(9Z)/0:0/18:0/26:1(11Z)); enzyme: Cardiolipin-specific deacylase 1, mitochondrial; found in 2 microbes, among them Saccharomyces cerevisiae, Schizosaccharomyces pombe; source RHEA
CL(14:1(9Z)/14:1(9Z)/18:1(11Z)/20:0) => 2-MLCL(14:1(9Z)/0:0/18:1(11Z)/20:0); enzyme: Cardiolipin-specific deacylase 1, mitochondrial; found in 2 microbes, among them Saccharomyces cerevisiae, Schizosaccharomyces pombe; source RHEA
CL(14:1(9Z)/14:1(9Z)/18:1(11Z)/20:1(11Z)) => 2-MLCL(14:1(9Z)/0:0/18:1(11Z)/20:1(11Z)); enzyme: Cardiolipin-specific deacylase 1, mitochondrial; found in 2 microbes, among them Saccharomyces cerevisiae, Schizosaccharomyces pombe; source RHEA
CL(14:1(9Z)/14:1(9Z)/18:1(11Z)/20:1(13Z)) => 2-MLCL(14:1(9Z)/0:0/18:1(11Z)/20:1(13Z)); enzyme: Cardiolipin-specific deacylase 1, mitochondrial; found in 2 microbes, among them Saccharomyces cerevisiae, Schizosaccharomyces pombe; source RHEA
CL(14:1(9Z)/14:1(9Z)/18:1(11Z)/22:0) => 2-MLCL(14:1(9Z)/0:0/18:1(11Z)/22:0); enzyme: Cardiolipin-specific deacylase 1, mitochondrial; found in 2 microbes, among them Saccharomyces cerevisiae, Schizosaccharomyces pombe; source RHEA
CL(14:1(9Z)/14:1(9Z)/18:1(11Z)/22:1(11Z)) => 2-MLCL(14:1(9Z)/0:0/18:1(11Z)/22:1(11Z)); enzyme: Cardiolipin-specific deacylase 1, mitochondrial; found in 2 microbes, among them Saccharomyces cerevisiae, Schizosaccharomyces pombe; source RHEA
CL(14:1(9Z)/14:1(9Z)/18:1(11Z)/22:1(9Z)) => 2-MLCL(14:1(9Z)/0:0/18:1(11Z)/22:1(9Z)); enzyme: Cardiolipin-specific deacylase 1, mitochondrial; found in 2 microbes, among them Saccharomyces cerevisiae, Schizosaccharomyces pombe; source RHEA
CL(14:1(9Z)/14:1(9Z)/18:1(11Z)/24:0) => 2-MLCL(14:1(9Z)/0:0/18:1(11Z)/24:0); enzyme: Cardiolipin-specific deacylase 1, mitochondrial; found in 2 microbes, among them Saccharomyces cerevisiae, Schizosaccharomyces pombe; source RHEA
CL(14:1(9Z)/14:1(9Z)/18:1(11Z)/24:1(11Z)) => 2-MLCL(14:1(9Z)/0:0/18:1(11Z)/24:1(11Z)); enzyme: Cardiolipin-specific deacylase 1, mitochondrial; found in 2 microbes, among them Saccharomyces cerevisiae, Schizosaccharomyces pombe; source RHEA
CL(14:1(9Z)/14:1(9Z)/18:1(11Z)/24:1(9Z)) => 2-MLCL(14:1(9Z)/0:0/18:1(11Z)/24:1(9Z)); enzyme: Cardiolipin-specific deacylase 1, mitochondrial; found in 2 microbes, among them Saccharomyces cerevisiae, Schizosaccharomyces pombe; source RHEA
CL(14:1(9Z)/14:1(9Z)/18:1(11Z)/26:0) => 2-MLCL(14:1(9Z)/0:0/18:1(11Z)/26:0); enzyme: Cardiolipin-specific deacylase 1, mitochondrial; found in 2 microbes, among them Saccharomyces cerevisiae, Schizosaccharomyces pombe; source RHEA
CL(14:1(9Z)/14:1(9Z)/18:1(11Z)/26:1(11Z)) => 2-MLCL(14:1(9Z)/0:0/18:1(11Z)/26:1(11Z)); enzyme: Cardiolipin-specific deacylase 1, mitochondrial; found in 2 microbes, among them Saccharomyces cerevisiae, Schizosaccharomyces pombe; source RHEA
CL(14:1(9Z)/14:1(9Z)/18:1(9Z)/20:0) => 2-MLCL(14:1(9Z)/0:0/18:1(9Z)/20:0); enzyme: Cardiolipin-specific deacylase 1, mitochondrial; found in 2 microbes, among them Saccharomyces cerevisiae, Schizosaccharomyces pombe; source RHEA
CL(14:1(9Z)/14:1(9Z)/18:1(9Z)/20:1(11Z)) => 2-MLCL(14:1(9Z)/0:0/18:1(9Z)/20:1(11Z)); enzyme: Cardiolipin-specific deacylase 1, mitochondrial; found in 2 microbes, among them Saccharomyces cerevisiae, Schizosaccharomyces pombe; source RHEA
CL(14:1(9Z)/14:1(9Z)/18:1(9Z)/20:1(13Z)) => 2-MLCL(14:1(9Z)/0:0/18:1(9Z)/20:1(13Z)); enzyme: Cardiolipin-specific deacylase 1, mitochondrial; found in 2 microbes, among them Saccharomyces cerevisiae, Schizosaccharomyces pombe; source RHEA
CL(14:1(9Z)/14:1(9Z)/18:1(9Z)/22:0) => 2-MLCL(14:1(9Z)/0:0/18:1(9Z)/22:0); enzyme: Cardiolipin-specific deacylase 1, mitochondrial; found in 2 microbes, among them Saccharomyces cerevisiae, Schizosaccharomyces pombe; source RHEA
CL(14:1(9Z)/14:1(9Z)/18:1(9Z)/22:1(11Z)) => 2-MLCL(14:1(9Z)/0:0/18:1(9Z)/22:1(11Z)); enzyme: Cardiolipin-specific deacylase 1, mitochondrial; found in 2 microbes, among them Saccharomyces cerevisiae, Schizosaccharomyces pombe; source RHEA
CL(14:1(9Z)/14:1(9Z)/18:1(9Z)/22:1(9Z)) => 2-MLCL(14:1(9Z)/0:0/18:1(9Z)/22:1(9Z)); enzyme: Cardiolipin-specific deacylase 1, mitochondrial; found in 2 microbes, among them Saccharomyces cerevisiae, Schizosaccharomyces pombe; source RHEA
CL(14:1(9Z)/14:1(9Z)/18:1(9Z)/24:0) => 2-MLCL(14:1(9Z)/0:0/18:1(9Z)/24:0); enzyme: Cardiolipin-specific deacylase 1, mitochondrial; found in 2 microbes, among them Saccharomyces cerevisiae, Schizosaccharomyces pombe; source RHEA